Reaction catalysed:
- Cleavage of a beta-linked Asp residue from the N-terminus of a polypeptide

Swiss-Prot proteins (21 in 19 organisms):
- Arabidopsis thaliana (Mouse-ear cress): At5g61540 (Q56W64), At5g08100 (P50287), At3g16150 (Q8GXG1)
- Bos taurus (Bovine): ASRGL1 (Q32LE5)
- Danio rerio (Zebrafish) (Brachydanio rerio): asrgl1 (Q5BKW9)
- Dictyostelium discoideum (Social amoeba): DDB_G0279357 (Q54WW4)
- Drosophila melanogaster (Fruit fly): CG7860 (Q9VXT7)
- Drosophila pseudoobscura pseudoobscura (Fruit fly): GA20639 (Q29I93)
- Escherichia coli (strain K12): iaaA (P37595)
- Homo sapiens (Human): ASRGL1 (Q7L266)
- Lupinus albus (White lupine) (Lupinus termis): P50288
- Lupinus angustifolius (Narrow-leaved blue lupine): P30364
- Lupinus arboreus (Tree lupine): P30362
- Lupinus luteus (European yellow lupine): Q9ZSD6
- Macaca fascicularis (Crab-eating macaque) (Cynomolgus monkey): ASRGL1 (Q4R7U8)
- Mus musculus (Mouse): Asrgl1 (Q8C0M9)
- Nostoc sp. (strain PCC 7120 / SAG 25.82 / UTEX 2576): all3922 (Q8YQB1)
- Rattus norvegicus (Rat): Asrgl1 (Q8VI04)
- Salmonella typhimurium (strain LT2 / SGSC1412 / ATCC 700720): iaaA (Q7CQV5)
- Synechocystis sp. (strain ATCC 27184 / PCC 6803 / Kazusa): sll0422 (P74383)
- Xenopus laevis (African clawed frog): asrgl1 (Q6GM78)

This is EC 3.4.19.5, beta-aspartyl-peptidase.
Class: Hydrolases (EC 3.-.-.-) > Acting on peptide bonds (peptidases) (EC 3.4.-.-) > Omega peptidases (EC 3.4.19.-)
Comments:
- Other isopeptide bonds, e.g. gamma-glutamyl and beta-alanyl, are not hydrolyzed.
- Formerly EC 3.4.13.10.
